Pathway figure: Working model illustrating that KSHV hijacks the citrulline-NO cycle to promote KSHV-induced cell proliferation and cellular transformation
Paper: Oncogenic Kaposi’s Sarcoma-Associated Herpesvirus Upregulates Argininosuccinate Synthase 1, a Rate-Limiting Enzyme of the Citrulline-Nitric Oxide Cycle, To Activate the STAT3 Pathway and Promote Growth Transformation. Tingting Li, et al. J Virol. 2019 Feb 15;93(4):e01599-18. PMC6364034, F9
Text mining of the figure suggests these Homo sapiens genes: ASS1, SON, ASL

Caption: Working model illustrating that KSHV hijacks the citrulline-NO cycle to promote KSHV-induced cell proliferation and cellular transformation. Multiple KSHV miRNAs upregulate ASS1 expression to maintain intracellular NO levels and STAT3 activation, which is essential for KSHV-induced cell proliferation and cellular transformation.
